MNXR172751: beta-galactosidase

Reaction: beta-D-galactose (MNXM112) + keto-D-fructose (MNXM1363863) = lactulose (MNXM727315) + H2O (WATER)
Mass and charge balanced.
EC numbers: 3.2.1.23 (beta-galactosidase)

The same reaction in each source database:
- SABIO-RK 14948: H2O + Lactulose = beta-D-Galactose + D-Fructose
